MNXR154346: Acyl-CoA dehydrogenase (16:4(6Z,9Z,12Z,15Z))

Reaction: (2E,6Z,9Z,12Z,15Z)-hexadecapentaenoyl-CoA + FADH2 = (6Z,9Z,12Z,15Z)-hexadecatetraenoyl-CoA (C16:4) + FAD
Not balanced or not checked.
Compounds:
- (2E,6Z,9Z,12Z,15Z)-hexadecapentaenoyl-CoA (MNXM1093104; biggM:hd2691215coa)
- FADH2 (MNXM1105762; chebi:58307), C27H33N9O15P2, charge -2, SMILES CC1=CC2=C(C=C1C)N(C[C@H](O)[C@H](O)[C@H](O)COP(=O)([O-])OP(=O)([O-])OC[C@H]1O[C@@H](N3C=NC4=C3N=CN=C4N)[C@H](O)[C@@H]1O)C1=C(N2)C(=O)NC(=O)N1
- (6Z,9Z,12Z,15Z)-hexadecatetraenoyl-CoA (C16:4) (MNXM1093117; biggM:hd691215coa)
- FAD (MNXM1364149; chebi:57692), C27H33N9O15P2, charge 0, SMILES CC1=CC2=C(C=C1C)N(C[C@H](O)[C@H](O)[C@H](O)COP(=O)(O)OP(=O)(O)OC[C@H]1O[C@@H](N3C=NC4=C3N=CN=C4N)[C@H](O)[C@@H]1O)C1=NC(=O)NC(=O)C1=N2

The same reaction in each source database:
- BiGG ACOADH164_6Z9Z12Z15Z_m (Acyl-CoA dehydrogenase (16:4(6Z,9Z,12Z,15Z))): Flavin adenine dinucleotide reduced + (2E,6Z,9Z,12Z,15Z)-hexadecapentaenoyl-CoA = Flavin adenine dinucleotide oxidized + (6Z,9Z,12Z,15Z)-hexadecatetraenoyl-CoA (C16:4)
